Organism: Homo sapiens
Source: CSPA celltype, cell type

Members (80):
- ABCC5, ADCY9, ADGRE5, ADGRL2, ADRA2C, AGTR2, ANO6, ANTXR1, ATP1B1, ATP1B3, ATRN, BCAM, BSG, CACNA2D1, CADM1, CADM2, CD276, CD59, CD79A, CD83, CDH15, CDH4, CHST6, CLDND1, COLEC12, CSPG4, CSPG5, ENPP1, EPHA2, EPHB2, F3, FAM174B, FAM234A, FGFR4, FNDC5, GPC1, GPR155, GRIK3, IFNGR1, IGF1R, INTS12, ITGA1, ITGA5, ITGAV, ITGB1, JAM2, L1CAM, LAMA1, LAMA3, LAMB1
- LRRC4B, MCAM, MFAP4, MME, MPZL1, NCAM1, NECTIN1, NPTN, PCDH7, PLXNA1, PLXNB2, PRNP, PTGFRN, PTK7, SCARB2, SLC1A4, SLC29A1, SLC29A2, SLC39A10, SLC39A6, SLC3A2, SLC44A2, SLC7A1, SORCS1, STT3B, TENM4, TM9SF3, TPBG, TSPAN3, TSPAN8

Category: Rh4